Reactions of EC class no EC number outside named pathways (BKMS-react) (part 5 of 12)

748. (2S)-homocitrate = cis-homoaconitate + H2O
   enzyme: no enzyme assigned
   note: natural substrates
   ids: MetaCyc R207-RXN
749. FAD + H+ + e- = FADH2
   enzyme: no enzyme assigned
   note: natural substrates
   ids: MetaCyc REDUCEDFAD-RXN
750. pyruvate + formaldehyde + H+ = hydroxyacetone + CO2
   enzyme: no enzyme assigned
   note: natural substrates
   ids: MetaCyc RXN-10065
751. 2-chloro-4-fluoromuconate + H+ = 2-chloro-4-fluoromuconolactone
   enzyme: no enzyme assigned
   note: natural substrates
   ids: MetaCyc RXN-10123
752. long-chain fatty acyl-CoA + malonyl-CoA = very-long-chain fatty acyl-CoA + CO2 + coenzyme A
   enzyme: no enzyme assigned
   note: The substrate, fatty acyl-CoA is at least 18-carbons (C18) in length. The product, very long chain fatty acyl-CoA is longer than C18 in length and up to C32 in length.  The reaction adds a C2 to the substrate and extends its length by 2 carbons each reaction.  Different fatty acid elongases have different substrate specificities, i.e. they catalyze substrates having different carbon chain length  and different degrees of saturation |CITS: [10330468]|.; natural substrates, generic
   ids: MetaCyc RXN-1026
753. beta-(1,4)-D-mannan + GDP-alpha-D-mannose = beta-(1,4)-D-mannan + GDP
   enzyme: no enzyme assigned
   note: natural substrates, polymer
   ids: MetaCyc RXN-10795
754. D-myo-inositol (1,3,4,6)-tetrakisphosphate = D-myo-inositol (1,3,4,5)-tetrakisphosphate
   enzyme: no enzyme assigned
   note: natural substrates
   ids: MetaCyc RXN-10956
755. 2,3-dihydroxybenzoate + L-threonine + norspermidine = vibriobactin + H2O
   enzyme: no enzyme assigned
   note: natural substrates
   ids: MetaCyc RXN-10988
756. N-hydroxy-N-succinylcadaverine + ATP = H+ + desferrioxamine G1 + ADP + phosphate + H2O
   enzyme: no enzyme assigned
   note: natural substrates
   ids: MetaCyc RXN-11000
757. S-adenosyl-L-methionine + salicylate + L-cysteine + NADPH = pyochelin + S-adenosyl-L-homocysteine + NADP+ + H2O
   enzyme: no enzyme assigned
   note: natural substrates
   ids: MetaCyc RXN-11114
758. menaquinol-6 + oxidized electron carrier = menaquinone-6 + reduced two electron carrier
   enzyme: no enzyme assigned
   note: natural substrates, generic
   ids: MetaCyc RXN-11155
759. menaquinol-7 + oxidized electron carrier = menaquinone-7 + reduced two electron carrier
   enzyme: no enzyme assigned
   note: natural substrates, generic
   ids: MetaCyc RXN-11156
760. menaquinol-8 + oxidized electron carrier = menaquinone-8 + reduced two electron carrier
   enzyme: no enzyme assigned
   note: natural substrates, generic
   ids: MetaCyc RXN-11157
761. menaquinol-10 + oxidized electron carrier = menaquinone-10 + reduced two electron carrier
   enzyme: no enzyme assigned
   note: natural substrates, generic
   ids: MetaCyc RXN-11159
762. menaquinol-11 + oxidized electron carrier = menaquinone-11 + reduced two electron carrier
   enzyme: no enzyme assigned
   note: natural substrates, generic
   ids: MetaCyc RXN-11160
763. menaquinol-12 + oxidized electron carrier = menaquinone-12 + reduced two electron carrier
   enzyme: no enzyme assigned
   note: natural substrates, generic
   ids: MetaCyc RXN-11161
764. menaquinol-13 + oxidized electron carrier = menaquinone-13 + reduced two electron carrier
   enzyme: no enzyme assigned
   note: natural substrates, generic
   ids: MetaCyc RXN-11162
765. demethylmenaquinol-6 + oxidized electron carrier = 2-demethylmenaquinone-6 + reduced two electron carrier
   enzyme: no enzyme assigned
   note: natural substrates, generic
   ids: MetaCyc RXN-11163
766. demethylmenaquinol-7 + oxidized electron carrier = 2-demethylmenaquinone-7 + reduced two electron carrier
   enzyme: no enzyme assigned
   note: natural substrates, generic
   ids: MetaCyc RXN-11164
767. demethylmenaquinol-8 + oxidized electron carrier = 2-demethylmenaquinone-8 + reduced two electron carrier
   enzyme: no enzyme assigned
   note: natural substrates, generic
   ids: MetaCyc RXN-11165
768. demethylmenaquinol-9 + oxidized electron carrier = 2-demethylmenaquinone-9 + reduced two electron carrier
   enzyme: no enzyme assigned
   note: natural substrates, generic
   ids: MetaCyc RXN-11166
769. demethylmenaquinol-10 + oxidized electron carrier = 2-demethylmenaquinone-10 + reduced two electron carrier
   enzyme: no enzyme assigned
   note: natural substrates, generic
   ids: MetaCyc RXN-11167
770. demethylmenaquinol-11 + oxidized electron carrier = 2-demethylmenaquinone-11 + reduced two electron carrier
   enzyme: no enzyme assigned
   note: natural substrates, generic
   ids: MetaCyc RXN-11168
771. demethylmenaquinol-12 + oxidized electron carrier = 2-demethylmenaquinone-12 + reduced two electron carrier
   enzyme: no enzyme assigned
   note: natural substrates, generic
   ids: MetaCyc RXN-11169
772. demethylmenaquinol-13 + oxidized electron carrier = 2-demethylmenaquinone-13 + reduced two electron carrier
   enzyme: no enzyme assigned
   note: natural substrates, generic
   ids: MetaCyc RXN-11170
773. 3-oxomelilotoyl-CoA = cis-enol-3-oxomelilotoyl-CoA
   enzyme: no enzyme assigned
   note: natural substrates
   ids: MetaCyc RXN-11172
774. [mycoredoxin] mycothiolyl-S-S-L-cysteine disulfide + mycothiol = [mycoredoxin]-L-cysteine + mycothione
   enzyme: no enzyme assigned
   note: natural substrates
   ids: MetaCyc RXN-11188
775. ferrohemoglobin + dioxygen = oxyhemoglobin
   enzyme: no enzyme assigned
   note: natural substrates
   ids: MetaCyc RXN-11204
776. lesquerolate = auricolate
   enzyme: no enzyme assigned
   note: The reaction is known to occur but the enzyme and cofactors remain to be characterized |CITS: [9085577]|.; natural substrates
   ids: MetaCyc RXN-11232
777. ricinoleate + ethanol = lesquerolate + H2O
   enzyme: no enzyme assigned
   note: natural substrates
   ids: MetaCyc RXN-11234
778. densipolate = auricolate
   enzyme: no enzyme assigned
   note: natural substrates
   ids: MetaCyc RXN-11235
779. 1-phenyl-7-(3,4-dihydroxyphenyl)-hepta-1,3-dien-5-one = 4-[(4E,6E)-3-oxo-7-phenylhepta-4,6-dien-1-yl]cyclohexa-3,5-diene-1,2-dione
   enzyme: no enzyme assigned
   note: This is a hypothetical reaction proposed to be part of a phenylphenalenone biosynthesis pathway |CITS: [10703053]|.; natural substrates
   ids: MetaCyc RXN-11249
780. 4-[(4E,6E)-3-oxo-7-phenylhepta-4,6-dien-1-yl]cyclohexa-3,5-diene-1,2-dione = anigorufone
   enzyme: no enzyme assigned
   note: This is a hypothetical reaction proposed to be part of a phenylphenalenone biosynthesis pathway |CITS: [10703053]|.; natural substrates
   ids: MetaCyc RXN-11250
781. H+ + lesquerella oil + laurate = triglyceride estolide + H2O
   enzyme: no enzyme assigned
   note: natural substrates
   ids: MetaCyc RXN-11304
782. S-adenosyl-L-methionine + 2-[(3S)-3-carboxy-3-(dimethylammonio)propyl]-L-histidine-[translation elongation factor 2] = diphthine-[translation elongation factor 2] + S-adenosyl-L-homocysteine + H+
   enzyme: no enzyme assigned
   note: natural substrates, protein
   ids: MetaCyc RXN-11373
783. S-adenosyl-L-methionine + 2-[(3S)-3-carboxy-3-(methylammonio)propyl]-L-histidine-[translation elongation factor 2] = 2-[(3S)-3-carboxy-3-(dimethylammonio)propyl]-L-histidine-[translation elongation factor 2] + S-adenosyl-L-homocysteine + H+
   enzyme: no enzyme assigned
   note: natural substrates, protein
   ids: MetaCyc RXN-11374
784. 9'-cis-neurosporene + reduced two electron carrier + dioxygen = 7,9'-cis-lycopene + oxidized electron carrier + H2O
   enzyme: no enzyme assigned
   note: natural substrates, generic
   ids: MetaCyc RXN-11401
785. dopamine quinone + L-cysteine = 5-S-cysteinyl dopamine
   enzyme: no enzyme assigned
   note: natural substrates
   ids: MetaCyc RXN-11446
786. perillate + H2O = 6-hydroxy-perillate
   enzyme: no enzyme assigned
   note: natural substrates
   ids: MetaCyc RXN-11463
787. streptothricin F + acetyl-CoA = H+ + Nbeta-acetylstreptothricin F + coenzyme A
   enzyme: no enzyme assigned
   note: natural substrates
   ids: MetaCyc RXN-11752
788. D-Man-beta-(1rarr4)-GlcA-beta-(1rarr2)-D-Man-alpha-(1rarr3)-D-Glc-beta-(1rarr4)-D-Glc-alpha-PP-Und = H+ + xanthan dimer + all-trans-undecaprenyl diphosphate
   enzyme: no enzyme assigned
   note: natural substrates
   ids: MetaCyc RXN-11798
789. citramalate lyase, inactive + acetate + ATP = citramalate lyase, active + diphosphate + AMP
   enzyme: no enzyme assigned
   note: natural substrates
   ids: MetaCyc RXN-1181
790. ammonia + H+ = ammonium
   enzyme: no enzyme assigned
   note: natural substrates
   ids: MetaCyc RXN-11811
791. [DsrC protein] with an intramolecular disulfide bond + reduced two electron carrier = [DsrC protein]-dithiol + oxidized electron carrier
   enzyme: no enzyme assigned
   note: natural substrates, generic, protein
   ids: MetaCyc RXN-11924
792. (24Z)-24-ethylidenelophenol + ferrocytochrome b5 + dioxygen + H+ = (24Z)-4alpha-hydroxymethyl-stigmasta-7,24(241)-dien-3beta-ol + ferricytochrome b5 + H2O
   enzyme: no enzyme assigned
   note: natural substrates, protein
   ids: MetaCyc RXN-11935
793. (24Z)-4alpha-hydroxymethyl-stigmasta-7,24(241)-dien-3beta-ol + ferrocytochrome b5 + dioxygen + H+ = (24Z)-4alpha-formyl-stigmasta-7,24(241)-dien-3beta-ol + ferricytochrome b5 + H2O
   enzyme: no enzyme assigned
   note: natural substrates, protein
   ids: MetaCyc RXN-11936
794. (24Z)-4alpha-formyl-stigmasta-7,24(241)-dien-3beta-ol + ferrocytochrome b5 + dioxygen + H+ = (24Z)-4alpha-carboxy-stigmasta-7,24(241)-dien-3beta-ol + ferricytochrome b5 + H2O
   enzyme: no enzyme assigned
   note: natural substrates, protein
   ids: MetaCyc RXN-11937
795. sulfate + intracellular S0 + e- + H+ = thiosulfate + H2O + intracellular S0
   enzyme: no enzyme assigned
   note: natural substrates
   ids: MetaCyc RXN-11945
796. UWM6 + dioxygen = rabelomycin + H2O
   enzyme: no enzyme assigned
   note: natural substrates
   ids: MetaCyc RXN-11978
797. hydroxyacyl-CoA + malonyl-CoA + H+ = hydroxylated tetraketide alpha-pyrone + CO2 + coenzyme A
   enzyme: no enzyme assigned
   note: natural substrates, generic
   ids: MetaCyc RXN-12183
798. 4-aminobenzoate + dioxygen + reduced two electron carrier = 4-hydroxylaminobenzoate + H2O + oxidized electron carrier
   enzyme: no enzyme assigned
   note: natural substrates, generic
   ids: MetaCyc RXN-12210
799. 4-hydroxylaminobenzoate + dioxygen = 4-nitrobenzoate + H2O
   enzyme: no enzyme assigned
   note: natural substrates
   ids: MetaCyc RXN-12213
800. (S)-ureidoglycine + 2-oxo carboxylate = N-carbamoyl-2-oxoglycine + L-amino acid
   enzyme: no enzyme assigned
   note: natural substrates, generic
   ids: MetaCyc RXN-12221
801. aminopentol + pyruvate = (3S,5R,10R,12S,14S,15R,16R)-3,5,10,14,15-pentahydroxy-12,16-dimethylicosan-2-one + L-alanine
   enzyme: no enzyme assigned
   note: natural substrates
   ids: MetaCyc RXN-12266
802. 6-phosphogluco-amylopectin + H2O = amylopectin + phosphate
   enzyme: no enzyme assigned
   note: natural substrates, polymer
   ids: MetaCyc RXN-12271
803. apo-[carbon monoxide dehydrogenase] + Ni2+ = holo-[carbon monoxide dehydrogenase]
   enzyme: no enzyme assigned
   note: natural substrates, protein
   ids: MetaCyc RXN-12291
804. UDP-alpha-D-galactose + XXXG xylogulcan = XLXG xylogulcan + UDP
   enzyme: no enzyme assigned
   note: natural substrates
   ids: MetaCyc RXN-12416
805. UDP-alpha-D-galactose + XLXG xylogulcan = XLLG xylogulcan + UDP + H+
   enzyme: no enzyme assigned
   note: natural substrates
   ids: MetaCyc RXN-12417
806. ethanol + oxidized c-type cytochrome = acetaldehyde + reduced c-type cytochrome + H+
   enzyme: no enzyme assigned
   note: natural substrates, generic, protein
   ids: MetaCyc RXN-12491
807. 2-(alpha-hydroxyethyl)thiamine diphosphate + [pyruvate dehydrogenase E2 protein] N6-lipoyl-L-lysine = [pyruvate dehydrogenase E2 protein] N6-S-acetyldihydrolipoyl-L-lysine + thiamine diphosphate
   enzyme: no enzyme assigned
   note: This is a partial reaction of |FRAME: RXN0-1134 "EC 1.2.4.1, pyruvate dehydrogenase (acetyl-transferring)"|, which catalyzes the following reactions:  |FRAME: RXN-12583|  |FRAME:RXN-12508|; natural substrates, protein
   ids: MetaCyc RXN-12508
808. (2E,6E)-farnesyl diphosphate + H2O = (-)-alpha-bisabolol + diphosphate
   enzyme: no enzyme assigned
   note: natural substrates
   ids: MetaCyc RXN-12516
809. (2E,6E)-farnesyl diphosphate = (+)-epi-beta-santalene + diphosphate
   enzyme: no enzyme assigned
   note: natural substrates
   ids: MetaCyc RXN-12517
810. [L-cysteine desulfurase]-S-sulfanyl-L-cysteine + unsulfurated [sulfur carrier] = [L-cysteine desulfurase]-L-cysteine + sulfurated [sulfur carrier]
   enzyme: no enzyme assigned
   note: A pyridoxal-phosphate protein. The sulfur from free L-cysteine is first transferred to a cysteine residue in the active site, and then passed on to various other acceptors. The enzyme is involved in the biosynthesis of iron-sulfur clusters, thio-nucleosides in tRNA, thiamine, biotin, lipoate and pyranopterin (molybdopterin) |CITS: [12382038]|. In Azotobacter vinelandii, this sulfur provides the inorganic sulfide required for nitrogenous metallocluster formation |CITS: [8464885]|.  This is one of two reactions catalyzed by the enzyme. The overall reaction is given above.; natural substrates, protein
   ids: MetaCyc RXN-12587
811. oxidized plastocyanin + e- = reduced plastocyanin
   enzyme: no enzyme assigned
   note: natural substrates, generic
   ids: MetaCyc RXN-12647
812. plastoquinone + e- + H+ = plastoquinol
   enzyme: no enzyme assigned
   note: natural substrates
   ids: MetaCyc RXN-12648,RXN-15447
813. poly-gamma-D-glutamate + L-glutamate + ATP = poly-gamma-D-glutamate + ADP + phosphate
   enzyme: no enzyme assigned
   note: natural substrates, generic, polymer
   ids: MetaCyc RXN-12798
814. trans-resveratrol = astringin
   enzyme: no enzyme assigned
   note: It has been suggested that the first step of stilbene biosynthesis in spruce is the formation of |FRAME: CPD-83|, which is further modified by hydroxylation, O-methylation, and O-glucosylation to yield astringin. However, this transformation still awaits confirmation |CITS: [21865488]|.; natural substrates
   ids: MetaCyc RXN-12853
815. 2,3-seco-dopa = H+ + muscaflavin + H2O
   enzyme: no enzyme assigned
   note: natural substrates
   ids: MetaCyc RXN-12856
816. 2,3-seco-dopa + oxidized electron carrier = stizolobinate + reduced two electron carrier
   enzyme: no enzyme assigned
   note: natural substrates, generic
   ids: MetaCyc RXN-12857
817. dehydroascorbate (bicyclic form) = 2,3-didehydro-L-gulonate + H+
   enzyme: no enzyme assigned
   note: natural substrates
   ids: MetaCyc RXN-12861
818. dehydroascorbate + H2O + H+ = dehydroascorbate (bicyclic form)
   enzyme: no enzyme assigned
   note: natural substrates
   ids: MetaCyc RXN-12862
819. ent-isokaurene + dioxygen + reduced [NADPH-hemoprotein reductase] = ent-isokauren-2beta-ol + H2O + oxidized [NADPH-hemoprotein reductase]
   enzyme: no enzyme assigned
   note: natural substrates, generic, protein
   ids: MetaCyc RXN-12879
820. S-adenosyl-L-methionine + N-terminal-(A/S)PK-[protein] = S-adenosyl-L-homocysteine + N terminal N-methyl-(A/S)PK-[protein] + H+
   enzyme: no enzyme assigned
   note: natural substrates, protein
   ids: MetaCyc RXN-12889
821. S-adenosyl-L-methionine + N terminal N-methyl-(A/S)PK-[protein] = S-adenosyl-L-homocysteine + N terminal N,N-dimethyl-(A/S)PK-[protein] + H+
   enzyme: no enzyme assigned
   note: natural substrates, protein
   ids: MetaCyc RXN-12890
822. N-methyl-2-oxoglutaramate = 2-hydroxy-N-methyl-5-oxoproline
   enzyme: no enzyme assigned
   note: natural substrates
   ids: MetaCyc RXN-12906
823. 2-hydroxy-3-oxoadipate + H+ = 5-hydroxy-4-oxopentanoate + CO2
   enzyme: no enzyme assigned
   note: natural substrates
   ids: MetaCyc RXN-12910
824. 3-hydroxy-4h-pyrid-4-one = 3,4-dihydroxypyridin
   enzyme: no enzyme assigned
   note: natural substrates
   ids: MetaCyc RXN-12947
825. quinolin-2-ol = 2-quinolone
   enzyme: no enzyme assigned
   note: natural substrates
   ids: MetaCyc RXN-12948
826. (E)-phenylacetaldehyde oxime = N-benzylformamide
   enzyme: no enzyme assigned
   note: natural substrates
   ids: MetaCyc RXN-12949
827. 2-hydroxy-4(1H)-quinolone = 4-hydroxyquinolin-2(1H)-one
   enzyme: no enzyme assigned
   note: natural substrates
   ids: MetaCyc RXN-12950
828. 2,4-dihydroxyquinoline + oxidized electron carrier = 2-hydroxy-4(1H)-quinolone + reduced two electron carrier
   enzyme: no enzyme assigned
   note: natural substrates, generic
   ids: MetaCyc RXN-12951
829. 2,4-dihydroxyquinoline + oxidized electron carrier = 4-hydroxyquinolin-2(1H)-one + reduced two electron carrier
   enzyme: no enzyme assigned
   note: natural substrates, generic
   ids: MetaCyc RXN-12952
830. (6E)-8-hydroxylinalool + reduced [NADPH-hemoprotein reductase] + dioxygen = (6E)-8-oxolinalool + oxidized [NADPH-hemoprotein reductase] + H2O
   enzyme: no enzyme assigned
   note: A heme-thiolate protein (P-450). The secondary electron donor is a specific [2Fe-2S] ferredoxin from the same bacterial strain.; natural substrates, generic, protein
   ids: MetaCyc RXN-12966
831. gamma-linolenoyl-CoA + soluble [acyl-carrier protein] = gamma linolenoyl [acp] + coenzyme A
   enzyme: no enzyme assigned
   note: natural substrates, generic, protein
   ids: MetaCyc RXN-12974
832. L-tetrahomomethionine + dioxygen + reduced [NADPH-hemoprotein reductase] = N-hydroxy-tetrahomomethionine + H2O + oxidized [NADPH-hemoprotein reductase] + H+
   enzyme: no enzyme assigned
   note: natural substrates, generic, protein
   ids: MetaCyc RXN-12989
833. N-hydroxyhexahomomethioniate + dioxygen + reduced [NADPH-hemoprotein reductase] = N,N-dihydroxyhexahomomethioniate + H2O + oxidized [NADPH-hemoprotein reductase]
   enzyme: no enzyme assigned
   note: natural substrates, generic, protein
   ids: MetaCyc RXN-12990
834. N,N-dihydroxyhexahomomethioniate + H+ = (E)-9-(methylsulfanyl)nonanal oxime + H2O + CO2
   enzyme: no enzyme assigned
   note: natural substrates
   ids: MetaCyc RXN-12991
835. L-pentahomomethionine + dioxygen + reduced [NADPH-hemoprotein reductase] = N-hydroxypentahomomethionine + oxidized [NADPH-hemoprotein reductase] + H2O + H+
   enzyme: no enzyme assigned
   note: natural substrates, generic, protein
   ids: MetaCyc RXN-13003
836. N-hydroxypentahomomethionine + dioxygen + reduced [NADPH-hemoprotein reductase] = N,N-dihydroxypentahomomethionine + H2O + oxidized [NADPH-hemoprotein reductase]
   enzyme: no enzyme assigned
   note: natural substrates, generic, protein
   ids: MetaCyc RXN-13004
837. N,N-dihydroxypentahomomethionine + H+ = (E)-8-(methylsulfanyl)octanal oxime + CO2 + H2O
   enzyme: no enzyme assigned
   note: natural substrates
   ids: MetaCyc RXN-13005
838. L-homomethionine + dioxygen + reduced [NADPH-hemoprotein reductase] = N-hydroxyhomomethionine + H2O + oxidized [NADPH-hemoprotein reductase] + H+
   enzyme: no enzyme assigned
   note: natural substrates, generic, protein
   ids: MetaCyc RXN-13014
839. N-hydroxyhomomethionine + dioxygen + reduced [NADPH-hemoprotein reductase] = N,N-dihydroxyhomomethionine + H2O + oxidized [NADPH-hemoprotein reductase]
   enzyme: no enzyme assigned
   note: natural substrates, generic, protein
   ids: MetaCyc RXN-13015
840. L-dihomomethionine + dioxygen + reduced [NADPH-hemoprotein reductase] = N-hydroxy-L-dihomomethionine + H2O + oxidized [NADPH-hemoprotein reductase] + H+
   enzyme: no enzyme assigned
   note: natural substrates, generic, protein
   ids: MetaCyc RXN-13017
841. N-hydroxy-L-dihomomethionine + dioxygen + reduced [NADPH-hemoprotein reductase] = N,N-dihydroxy-L-dihomomethionine + H2O + oxidized [NADPH-hemoprotein reductase]
   enzyme: no enzyme assigned
   note: natural substrates, generic, protein
   ids: MetaCyc RXN-13019
842. N,N-dihydroxy-L-dihomomethionine + H+ = (E)-5-(methylsulfanyl)pentanal oxime + H2O + CO2
   enzyme: no enzyme assigned
   note: natural substrates
   ids: MetaCyc RXN-13020
843. L-trihomomethionine + dioxygen + reduced [NADPH-hemoprotein reductase] = N-hydroxytrihomomethionine + H2O + oxidized [NADPH-hemoprotein reductase] + H+
   enzyme: no enzyme assigned
   note: natural substrates, generic, protein
   ids: MetaCyc RXN-13021
844. N-hydroxytrihomomethionine + dioxygen + reduced [NADPH-hemoprotein reductase] = N, N-dihydroxytrihomomethionine + H2O + oxidized [NADPH-hemoprotein reductase]
   enzyme: no enzyme assigned
   note: natural substrates, generic, protein
   ids: MetaCyc RXN-13022
845. N, N-dihydroxytrihomomethionine + H+ = (E)-6-(methylsulfanyl)hexanal oxime + H2O + CO2
   enzyme: no enzyme assigned
   note: natural substrates
   ids: MetaCyc RXN-13023
846. N-hydroxy-tetrahomomethionine + dioxygen + reduced [NADPH-hemoprotein reductase] = N, N-dihydroxy-tetrahomomethionine + H2O + oxidized [NADPH-hemoprotein reductase]
   enzyme: no enzyme assigned
   note: natural substrates, generic, protein
   ids: MetaCyc RXN-13024
847. N, N-dihydroxy-tetrahomomethionine + H+ = (E)-7-(methyltsulfanyl)heptanal oxime + H2O + CO2
   enzyme: no enzyme assigned
   note: natural substrates
   ids: MetaCyc RXN-13025
848. L-hexahomomethionine + dioxygen + reduced [NADPH-hemoprotein reductase] = N-hydroxyhexahomomethioniate + H2O + oxidized [NADPH-hemoprotein reductase] + H+
   enzyme: no enzyme assigned
   note: natural substrates, generic, protein
   ids: MetaCyc RXN-13027
849. (2Z,4Z)-2-amino-5-formylhexa-2,4-dienedioate = 2,5-pyridinedicarboxylate + H2O
   enzyme: no enzyme assigned
   note: natural substrates
   ids: MetaCyc RXN-13143
850. 1,2-benzoquinone monoimine + dioxygen = isophenoxazine + H2O
   enzyme: no enzyme assigned
   note: natural substrates
   ids: MetaCyc RXN-13160
851. S-adenosyl-L-methionine + N terminal N,N-dimethyl-(A/S)PK-[protein] = S-adenosyl-L-homocysteine + N terminal N,N,N-trimethyl-(A/S)PK-[protein] + H+
   enzyme: no enzyme assigned
   note: natural substrates, protein
   ids: MetaCyc RXN-13224
852. S-adenosyl-L-methionine + N-terminal-PPK-[protein] = S-adenosyl-L-homocysteine + N terminal N-methyl-PPK-[protein] + H+
   enzyme: no enzyme assigned
   note: natural substrates, protein
   ids: MetaCyc RXN-13227
853. S-adenosyl-L-methionine + N terminal N-methyl-PPK-[protein] = S-adenosyl-L-homocysteine + N terminal N,N-dimethyl-PPK-[protein] + H+
   enzyme: no enzyme assigned
   note: natural substrates, protein
   ids: MetaCyc RXN-13228
854. arachidate + hydrogen peroxide + H+ = 1-nonadecene + CO2 + H2O
   enzyme: no enzyme assigned
   note: natural substrates
   ids: MetaCyc RXN-13242
855. stearate + hydrogen peroxide + H+ = 1-heptadecene + CO2 + H2O
   enzyme: no enzyme assigned
   note: natural substrates
   ids: MetaCyc RXN-13244
856. palmitate + hydrogen peroxide + H+ = 1-pentadecene + CO2 + H2O
   enzyme: no enzyme assigned
   note: natural substrates
   ids: MetaCyc RXN-13254
857. oleate + hydrogen peroxide + H+ = 1E,8Z-heptadecadiene + CO2 + H2O
   enzyme: no enzyme assigned
   note: natural substrates
   ids: MetaCyc RXN-13255
858. linoleate + hydrogen peroxide + H+ = 1E,8Z,11Z-heptadecatriene + CO2 + H2O
   enzyme: no enzyme assigned
   note: natural substrates
   ids: MetaCyc RXN-13256
859. alpha-linolenate + hydrogen peroxide + H+ = 1E,8Z,11Z,14Z-heptadecatetraene + CO2 + H2O
   enzyme: no enzyme assigned
   note: natural substrates
   ids: MetaCyc RXN-13257
860. 2-oxo-2-[4,5,7,10-tetrahydroxy-3-(3-oxobutanoyl)anthracen-2-yl]acetyl-[PKS-acp] + acetoacetate = 1-[4,5,7,10-tetrahydroxy-3-(3-oxobutanoyl)anthracen-2-yl]pentane-1,2,4-trione + holo acp domain within a [polyketide synthase] + CO2 + H+
   enzyme: no enzyme assigned
   note: natural substrates, generic, polymer, protein
   ids: MetaCyc RXN-13391
861. 1-[4,5,7,10-tetrahydroxy-3-(3-oxobutanoyl)anthracen-2-yl]pentane-1,2,4-trione + dioxygen = premithramycinone G + H2O
   enzyme: no enzyme assigned
   note: natural substrates
   ids: MetaCyc RXN-13393
862. oxaloacetate = oxaloacetate
   enzyme: no enzyme assigned
   note: natural substrates
   ids: MetaCyc RXN-13407,TRANS-RXN-226
863. (S)-4-hydroxy-2-oxopentanoate = (2Z)-2,4-dihydroxypent-2-enoate
   enzyme: no enzyme assigned
   note: natural substrates
   ids: MetaCyc RXN-13460
864. pyrethrin I + H2O = (S)-pyrethrolone + (R,R)-chrysanthemate + H+
   enzyme: no enzyme assigned
   note: natural substrates
   ids: MetaCyc RXN-13467
865. H+ = H+
   enzyme: no enzyme assigned
   note: This is a special transport reaction, which does not occur on its own.  Instead, it can be used as a component for composing composite electron transport reactions, when there is a vectoral proton transport component.; natural substrates
   ids: MetaCyc RXN-13519,RXN-14452,TRANS-RXN-218,TRANS-RXN-395
866. nitrite + H+ + e- = nitric oxide + H2O
   enzyme: no enzyme assigned
   note: natural substrates
   ids: MetaCyc RXN-13576
867. nitrite + H+ + e- = ammonium + H2O
   enzyme: no enzyme assigned
   note: natural substrates
   ids: MetaCyc RXN-13578
868. nitric oxide + H+ + e- = nitrous oxide + H2O
   enzyme: no enzyme assigned
   note: natural substrates
   ids: MetaCyc RXN-13579
869. nitric oxide + ammonium + H+ + e- = hydrazine + H2O
   enzyme: no enzyme assigned
   note: natural substrates
   ids: MetaCyc RXN-13580
870. nitrous oxide + H+ + e- = N2 + H2O
   enzyme: no enzyme assigned
   note: natural substrates
   ids: MetaCyc RXN-13581
871. ammonium + dioxygen + H+ + e- = hydroxylamine + H2O
   enzyme: no enzyme assigned
   note: natural substrates
   ids: MetaCyc RXN-13582
872. nitrite + H+ + e- = hydroxylamine + H2O
   enzyme: no enzyme assigned
   note: natural substrates
   ids: MetaCyc RXN-13583
873. N2 + H+ + e- = hydrazine
   enzyme: no enzyme assigned
   note: natural substrates
   ids: MetaCyc RXN-13584
874. lipid A-core oligosaccharide + O antigen = lipopolysaccharide + H2O
   enzyme: no enzyme assigned
   note: natural substrates, generic, polymer, protein
   ids: MetaCyc RXN-13611
875. 3-methylquinolin-2-ol = 3-methyl-2-oxo-1,2-dihydroquinoline
   enzyme: no enzyme assigned
   note: natural substrates
   ids: MetaCyc RXN-13705
876. apo-[FeFe] hydrogenase subunit = active [FeFe] hydrogenase subunit
   enzyme: no enzyme assigned
   note: There are at least three classes of hydrogenases that have different metallic centers, different catalytic properties, and different propensities to consume or produce hydrogen under physiological conditions. The iron [Fe] hydrogenases described in this class of protein have a [4Fe4S] cluster connected through a cysteinyl ligand to a binuclear [2Fe] center, known as the H-cluster, and they tend to produce, rather than consume hydrogen |CITS: [15082711]|. Like many complex metalloproteins, they require specific factors to facilitate the assembly and insertion of metal clusters in order to become active |CITS: [15082711]|. Their activation may also depend upon proteolytic processing |CITS: [8513797]|. Any process required for the activation of iron hydrogenases can be represented by this reaction.; natural substrates, protein
   ids: MetaCyc RXN-13833
877. long-chain fatty acyl-[acyl-carrier protein] + reduced flavodoxin + dioxygen = 7-hydroxy-long-chain acyl-[acp] + oxidized flavodoxin + H2O
   enzyme: no enzyme assigned
   note: natural substrates, generic, protein
   ids: MetaCyc RXN-13835
878. 7-hydroxy-long-chain acyl-[acp] + reduced flavodoxin + dioxygen = 7,8-dihydroxy-long-chain acyl-[acp] + oxidized flavodoxin + H2O
   enzyme: no enzyme assigned
   note: natural substrates, generic
   ids: MetaCyc RXN-13836
879. 7,8-dihydroxy-long-chain acyl-[acp] + dioxygen + reduced flavodoxin = 7-oxoheptanoyl-[acyl-carrier-protein] + 1-alkanal + H2O + oxidized flavodoxin
   enzyme: no enzyme assigned
   note: natural substrates, generic, protein
   ids: MetaCyc RXN-13991
880. L-homoserine = (Z)-2-aminobutenoate + H2O
   enzyme: no enzyme assigned
   note: natural substrates
   ids: MetaCyc RXN-14049
881. indole + acetate + oxidized electron carrier = (indol-3-yl)acetate + reduced two electron carrier
   enzyme: no enzyme assigned
   note: natural substrates, generic
   ids: MetaCyc RXN-1408
882. D-galactofuranose = D-allopyranose
   enzyme: no enzyme assigned
   note: natural substrates
   ids: MetaCyc RXN-14114
883. 5-S-cysteinyldopa = 1,4-benzothiazinyl-alanine + H2O + H+
   enzyme: no enzyme assigned
   note: natural substrates
   ids: MetaCyc RXN-14186
884. (13E)-labda-7,13-dien-15-yl diphosphate + H2O = (13E)-labda-7,13-dien-15-ol + diphosphate
   enzyme: no enzyme assigned
   note: natural substrates
   ids: MetaCyc RXN-14243
885. ergosterol + UV light = vitamin D2
   enzyme: no enzyme assigned
   note: |FRAME: VITAMIN_D2 "Vitamin D2"| (ergocalciferol) is formed from |FRAME: ERGOSTEROL| during UV exposure, as a result of the photochemical cleavage of the B ring of ergosterol. The cleavage forms the intermediate pre-vitamin D2, which then undergoes thermal re-arrangement to vitamin D2 |CITS: [Perera10]|.; natural substrates
   ids: MetaCyc RXN-14252
886. dATP + hydroxyl radical = 2-hydroxy-dATP + H2O
   enzyme: no enzyme assigned
   note: natural substrates
   ids: MetaCyc RXN-14290
887. gibberellin A37 (closed lactone form) + dioxygen + reduced two electron carrier = gibberellin A38 + H2O + oxidized electron carrier
   enzyme: no enzyme assigned
   note: natural substrates, generic
   ids: MetaCyc RXN-14332
888. [L-cysteine desulfurase]-S-sulfanyl-L-cysteine + [ThiI sulfur-carrier protein]-L-cysteine = [L-cysteine desulfurase]-L-cysteine + [ThiI sulfur-carrier protein]-S-sulfanyl-L-cysteine
   enzyme: no enzyme assigned
   note: A pyridoxal-phosphate protein. The sulfur from free L-cysteine is first transferred to a cysteine residue in the active site, and then passed on to various other acceptors. The enzyme is involved in the biosynthesis of iron-sulfur clusters, thio-nucleosides in tRNA, thiamine, biotin, lipoate and pyranopterin (molybdopterin) |CITS: [12382038]|. In Azotobacter vinelandii, this sulfur provides the inorganic sulfide required for nitrogenous metallocluster formation |CITS: [8464885]|.  This is one of two reactions catalyzed by the enzyme. The overall reaction is given above.; natural substrates, protein
   ids: MetaCyc RXN-14382
889. aldehydo-D-glucose = D-glucopyranose
   enzyme: no enzyme assigned
   note: natural substrates
   ids: MetaCyc RXN-14408
890. aldehydo-D-galactose = D-galactopyranose
   enzyme: no enzyme assigned
   note: natural substrates
   ids: MetaCyc RXN-14409
891. caldariellaquinone + H+ + e- = caldariellaquinol
   enzyme: no enzyme assigned
   note: natural substrates
   ids: MetaCyc RXN-14451
892. S-adenosyl-L-methionine + N6-(3-methylbut-2-en-1-yl)-adenosine37 in tRNA + sulfurated [sulfur carrier] + reduced two electron carrier = N6-(3-methylbut-2-en-1-yl)-2-thioadenosine37 in tRNA + unsulfurated [sulfur carrier] + 5'-deoxyadenosine + L-methionine + oxidized electron carrier + H+
   enzyme: no enzyme assigned
   note: natural substrates, generic, nucleotide
   ids: MetaCyc RXN-14480
893. S-adenosyl-L-methionine + N6-(3-methylbut-2-en-1-yl)-2-thioadenosine37 in tRNA = 2-(methylsulfanyl)-N6-prenyladenosine37 in tRNA + S-adenosyl-L-homocysteine + H+
   enzyme: no enzyme assigned
   note: natural substrates, nucleotide
   ids: MetaCyc RXN-14481
894. aldehydo-D-mannose = D-mannopyranose
   enzyme: no enzyme assigned
   note: natural substrates
   ids: MetaCyc RXN-14501
895. aldehydo-D-xylose = D-xylopyranose
   enzyme: no enzyme assigned
   note: natural substrates
   ids: MetaCyc RXN-14503
896. aldehydo-L-xylose = L-xylopyranose
   enzyme: no enzyme assigned
   note: natural substrates
   ids: MetaCyc RXN-14504
897. kanamycin B + (O-carbamoyl)adenylate = 6''-O-carbamoylkanamycin B + AMP + H+
   enzyme: no enzyme assigned
   note: natural substrates
   ids: MetaCyc RXN-14553
898. ginsenoside Re + H2O = ginsenoside Rg1 + L-rhamnopyranose
   enzyme: no enzyme assigned
   note: natural substrates
   ids: MetaCyc RXN-14583
899. ginsenoside Rg2 + H2O = ginsenoside Rh1 + L-rhamnopyranose
   enzyme: no enzyme assigned
   note: natural substrates
   ids: MetaCyc RXN-14585
900. (20S)-ginsenoside Rh2 + H2O = (20S)-protopanaxadiol + D-glucopyranose
   enzyme: no enzyme assigned
   note: natural substrates
   ids: MetaCyc RXN-14615
901. L-phenylalanine + H+ = L-phenylalanine + H+
   enzyme: no enzyme assigned
   note: natural substrates
   ids: MetaCyc RXN-14646
902. L-cysteine + H+ = L-cysteine + H+
   enzyme: no enzyme assigned
   note: natural substrates
   ids: MetaCyc RXN-14647
903. L-alanine + H+ = L-alanine + H+
   enzyme: no enzyme assigned
   note: natural substrates
   ids: MetaCyc RXN-14648,TRANS-RXN0-469
904. L-leucine + H+ = L-leucine + H+
   enzyme: no enzyme assigned
   note: natural substrates
   ids: MetaCyc RXN-14649
905. L-serine + H+ = L-serine + H+
   enzyme: no enzyme assigned
   note: natural substrates
   ids: MetaCyc RXN-14650
906. glycine + H+ = glycine + H+
   enzyme: no enzyme assigned
   note: natural substrates
   ids: MetaCyc RXN-14651
907. L-methionine + H+ = L-methionine + H+
   enzyme: no enzyme assigned
   note: natural substrates
   ids: MetaCyc RXN-14652
908. L-histidine + H+ = L-histidine + H+
   enzyme: no enzyme assigned
   note: natural substrates
   ids: MetaCyc RXN-14653
909. L-glutamate + H+ = L-glutamate + H+
   enzyme: no enzyme assigned
   note: natural substrates
   ids: MetaCyc RXN-14654
910. 20-hydroxyecdysone + reduced [NADPH-hemoprotein reductase] + dioxygen = 20,26-dihydroxyecdysone + oxidized [NADPH-hemoprotein reductase] + H2O
   enzyme: no enzyme assigned
   note: natural substrates, generic, protein
   ids: MetaCyc RXN-14737
911. 20,26-dihydroxyecdysone + reduced [NADPH-hemoprotein reductase] + dioxygen = 20-hydroxyecdysone-26-aldehyde + oxidized [NADPH-hemoprotein reductase] + H2O
   enzyme: no enzyme assigned
   note: natural substrates, generic, protein
   ids: MetaCyc RXN-14738
912. 20-hydroxyecdysone-26-aldehyde + reduced [NADPH-hemoprotein reductase] + dioxygen = 20-hydroxyecdysonate + oxidized [NADPH-hemoprotein reductase] + H2O + H+
   enzyme: no enzyme assigned
   note: natural substrates, generic, protein
   ids: MetaCyc RXN-14739
913. D-allopyranose = aldehydo-D-allose
   enzyme: no enzyme assigned
   note: natural substrates
   ids: MetaCyc RXN-14747
914. D-arabinopyranose = aldehydo-D-arabinose
   enzyme: no enzyme assigned
   note: natural substrates
   ids: MetaCyc RXN-14806
915. aldehydo-L-arabinose = L-arabinopyranose
   enzyme: no enzyme assigned
   note: natural substrates
   ids: MetaCyc RXN-14808
916. D-tagatofuranose = keto-D-tagatose
   enzyme: no enzyme assigned
   note: natural substrates
   ids: MetaCyc RXN-14810
917. keto-L-sorbose = L-sorbopyranose
   enzyme: no enzyme assigned
   note: natural substrates
   ids: MetaCyc RXN-14811
918. aldehydo-L-fucose = L-fucopyranose
   enzyme: no enzyme assigned
   note: natural substrates
   ids: MetaCyc RXN-14813
919. D-idopyranose = aldehydo-D-idose
   enzyme: no enzyme assigned
   note: natural substrates
   ids: MetaCyc RXN-14848
920. D-talopyranose = aldehydo-D-talose
   enzyme: no enzyme assigned
   note: natural substrates
   ids: MetaCyc RXN-14849
921. (+)-catechin + oxidized electron carrier = procyanidin B3 + reduced two electron carrier
   enzyme: no enzyme assigned
   note: natural substrates, generic
   ids: MetaCyc RXN-1485